dinB-yafNOP
Escherichia coli K-12 MG1655, RegulonDB 14.5

Location: 250898-253161, forward strand
Promoter sequences: the transcription start is the capital letter

Genes in order:
1. dinB (b0231): DNA polymerase IV
2. yafN (b0232): antitoxin YafN
3. yafO (b0233): ribosome-dependent mRNA interferase toxin YafO
4. yafP (b0234): putative N-acetyltransferase YafP

Transcription units:
- dinB, yafN, yafO, yafP, from promoter dinBp (sigma70), start -18 from dinB, sequence cgcgttaaatgctgaatctttacgcatttctcaaaccctgaaatcactgtatactttaccAgtgttgagaggtgagcaatg; repressed by LexA. Confirmed evidence, PMID 12813093.
- yafN, yafO, yafP, from promoter yafNp (sigma70), start -36 from yafN, sequence ttgcttgacccgcaaatggaaagacaactggtgctgggattatgatgtatactattatgtAtattctggtgtgcattatta; repressed by LexA. Weak evidence.
- dinB, yafN, yafO, yafP, from promoter dinBp2 (sigma38), start -18 from dinB, sequence cgcgttaaatgctgaatctttacgcatttctcaaaccctgaaatcactgtatactttaccAgtgttgagaggtgagcaatg; repressed by LexA. Confirmed evidence, PMID 12813093.
